Regulon: TSO1 regulon
Species: Arabidopsis thaliana
Database: AGRIS AtRegNet
Regulator gene: AT3G22780, Tesmin/TSO1-like CXC domain-containing protein

Targets (3):
- KNAT7 (AT1G62990), homeobox knotted-like protein: direct, Taylor-Teeples et al. 2014, PMID 25533953
- PHB (AT2G34710), Homeobox-leucine zipper family protein / lipid-binding START domain-containing protein: direct, Taylor-Teeples et al. 2014, PMID 25533953
- REV (AT5G60690), Homeobox-leucine zipper family protein / lipid-binding START domain-containing protein: direct, Taylor-Teeples et al. 2014, PMID 25533953
